Gray2016 - The Akt switch model (BioModels BIOMD0000000854)

Organism: Mus musculus
Publication: PMID 26992575
Annotated as: GO:0043491, NCIT:C39130

This is a simple, linear, four-compartment ordinary differential equation (ODE) model Akt activation that tracks both the phosphorylation state and the physical location (cytosol, plasma membrane) of Akt.

Compartments: compartment (size 1) CL:0000000

Species
- Ac: initial 0.95; PR:000029189; GO:0005829
- Pc: initial 0; PR:000029189; PR:000037070; GO:0005829
- Ap: initial 0.05; PR:000029189; GO:0005886
- Pp: initial 0; PR:000029189; PR:000037070; GO:0005886

Reactions
1. AktP_Dephosphorylation_Cytosol: Pc => Ac
   rate = compartment * koff * Pc
   GO:0016311, GO:0005829
2. Akt_Translocation_Cytosol_PM_Insulin: Ac => Ap
   rate = compartment * Function_for_Akt_Translocation_Cytosol_PM_Insulin(alpha1, kin, Ac)
   NCIT:C89777
3. Akt_Translocation_PM_Cytosol: Ap => Ac
   rate = compartment * kin * Ap
   NCIT:C89777
4. AktP_Translocation_PM_Cytosol: Pp => Pc
   rate = compartment * kin * Pp
   NCIT:C89777
5. AktP_Translocation_Cytosol_PM_Insulin: Pc => Pp
   rate = compartment * Function_for_AktP_Translocation_Cytosol_PM_Insulin(alpha1, kin, Pc)
   NCIT:C89777
6. AktP_Dephosphorylation_PM: Pp => Ap
   rate = compartment * koff * Pp
   GO:0016311, GO:0005886
7. Akt_Phosphorylation_PM_Equilibrium: Ap => Pp
   rate = compartment * Function_for_Akt_Phosphorylation_PM_Equilibrium(beta1, koff, Ap)
   GO:0016310

Rules and equations
- Akt_Total = Ac + Ap + Pc + Pp
- Pc_Perc = 100 * Pc / Akt_Total
- Pp_Perc = 100 * Pp / Akt_Total
- P_Perc = 100 * (Pc + Pp) / Akt_Total

Functions
- Function_for_AktP_Translocation_Cytosol_PM_Insulin(alpha, kin, Pc) = alpha * kin * Pc
- Function_for_Akt_Translocation_Cytosol_PM_Insulin(alpha, kin, Ac) = alpha * kin * Ac
- Function_for_Akt_Phosphorylation_PM_Equilibrium(beta, koff, Ap) = beta * koff * Ap

Parameters
kin = 0.55; koff = 0.35; alpha1 = 0.014; alpha100 = 0.023; beta1 = 2.2